Tyrosine-protein phosphatase non-receptor type 13 (gene PTPN13, UniProt Q12923, HMDBP08928, locus 4q21.3); also called FAP-1, Fas-associated protein-tyrosine phosphatase 1, PTP-BAS, PTP-E1, Protein-tyrosine phosphatase 1E, Protein-tyrosine phosphatase PTPL1, hPTPE1

Organism: Homo sapiens
Type: enzyme
EC: 3.1.3.48
Location: Cytoplasm; cytoskeleton
General function: Involved in phosphatase activity
Specific function: Tyrosine phosphatase which regulates negatively FAS-induced apoptosis and NGFR-mediated pro-apoptotic signaling.
Domains: PDZ (PF00595), FERM_M (PF00373), Y_phosphatase (PF00102), FERM_C (PF09380), FERM_N (PF09379)

Reactions:
Protein tyrosine phosphate + Water = protein tyrosine + Phosphate (experimental data)

Associated metabolites:
Phosphate; Water

Gene Ontology:
Cellular component: lamellipodium; cell body; neuron projection; cytoskeleton; nucleus; plasma membrane; cytoplasm
Component: organelle; cytoskeleton; intracellular non-membrane-bounded organelle; non-membrane-bounded organelle
Function: phosphoprotein phosphatase activity; protein tyrosine phosphatase activity; protein binding; phosphatase activity; phosphoric ester hydrolase activity; hydrolase activity; catalytic activity; hydrolase activity, acting on ester bonds; binding
Molecular function: protein tyrosine phosphatase activity
Process: cellular metabolic process; phosphorus metabolic process; phosphate metabolic process; dephosphorylation; protein amino acid dephosphorylation; metabolic process

References:
PMID 15489334, PMID 19413330, PMID 10544233, PMID 8071359, PMID 8287977, PMID 7929060, PMID 7536343, PMID 8483328, PMID 9305890, PMID 10400701, PMID 14516276, PMID 10704206, PMID 12095257, PMID 15611135, PMID 12436199